EXOSC6 (exosome component 6)
Signalling relations curated in SPIKE. Organism: Homo sapiens.

Interacts with: C1QBP (IP) [PMID 16713569]; SRSF3 (IP) [PMID 16713569]; COPS6 (Y2H) [PMID 16169070]; SETDB1 (Y2H) [PMID 16169070]; NUDT21 (IP) [PMID 16713569]